# USP20 (ubiquitin specific peptidase 20)

Organism: Homo sapiens
Source: PhosphoSitePlus regulatory sites

Modified sites with a known effect (3):
- S132 phosphorylation: AVADEGEsESEDDDL | function: protein stabilization | process: carcinogenesis, induced | note: inhibits ubiquitination, induces oxaliplatin and ferroptosis resistance | PMID 38124786
- S333 phosphorylation: RMKDRKFsWGQQRTN | function: molecular association, regulation; ubiquitination; enzymatic activity, inhibited | protein binding: ADRB2 (disrupted) | note: regulates lysosomal trafficking and ubiquitination of ADRB2 | PMID 25666616
- S368 phosphorylation: PAEAQPPsPRSSSPC | function: protein stabilization | process: carcinogenesis, induced | note: inhibits ubiquitination, induces oxaliplatin and ferroptosis resistance | PMID 38124786

Protein type: DEUBIQUITINASE; EC 3.4.19.12; Protease; Ubiquitin conjugating system; Ubiquitin-specific protease
UniProt: Q9Y2K6
